Organism: Homo sapiens

Regulation collected from pathway and interaction resources:
- STAT6 (Signal transducer and activator of transcription 6) regulates transcription of [this gene product] [PAZAR; PMID 21828071]
- Binding partners, no direction known: TUBA4A [HINT, HuRI, IntAct; PMID 33961781, 32296183]

Intercellular roles and location: intracellular

Target: TCP11L2
Identifier: Q8N4U5
Protein name: T-complex protein 11-like protein 2